pentanamidase
Rhea reaction RHEA:10000

Enzyme classification: EC 3.5.1.50, pentanamidase
Equation: pentanamide + H2O = pentanoate + NH4(+)
Participants:
- pentanamide: CHEBI:16459; formula C5H11NO, charge 0; SMILES CCCCC(N)=O
- H2O [water]: CHEBI:15377; formula H2O, charge 0; SMILES O
- pentanoate [valerate]: CHEBI:31011; formula C5H9O2, charge -1; SMILES CCCCC(=O)[O-]
- NH4(+) [ammonium]: CHEBI:28938; formula H4N, charge 1; SMILES [NH4+]
Reaction SMILES (left to right): CCCCC(N)=O.[H]O[H]>>CCCCC(=O)[O-].[H][N+]([H])([H])[H]
Status: approved, chemically balanced.
Gene Ontology function: GO:0050168 pentanamidase activity
Cross-references: MetaCyc PENTANAMIDASE-RXN; KEGG R02938
Comment: Published in: Friedich, C.G. and Mitrenga, G. Utilization of aliphatic amides and formation of two different amidases by Alcaligenes eutrophus. J. Gen. Microbiol. 125 (1981) 367–374.
Specific form of: a monocarboxylic acid amide + H2O = a monocarboxylate + NH4(+) (RHEA:12020)

Enzymes curated in Swiss-Prot (1 proteins, 1 organisms):
- Saccharolobus solfataricus (strain ATCC 35092 / DSM 1617 / JCM 11322 / P2) (Sulfolobus solfataricus): SSO2122, Amidase (P95896; physiological direction left-to-right; experimental; PMID:11453462)

Literature: PMID:11453462
